Cofactors ShikimateBiosynthesis in an unnamed organism
Subsystem of plata_orig_xml (BioModels MODEL2408040005), a genome-scale metabolic model of an unnamed organism. It holds 8 reactions and 7 genes.

- D Erythrose 4 phosphate + H2O + Phosphoenolpyruvate => 2 Dehydro 3 deoxy D arabino heptonate 7 phosphate + Phosphate in the cytoplasm. 3-deoxy-7-phosphoheptulonate synthase (EC 2.5.1.54), no gene assigned.
- 2 Dehydro 3 deoxy D arabino heptonate 7 phosphate => 3_Dehydroquinate + Phosphate in the cytoplasm. 3-dehydroquinate synthase (EC 4.2.3.4), no gene assigned.
- 3_Dehydroquinate => 3_Dehydroshikimate + H2O in the cytoplasm. 3-dehydroquinate dehydratase (EC 4.2.1.10), no gene assigned.
- 3_Dehydroshikimate + H + Nicotinamide adenine dinucleotide phosphate reduced <=> NADP+ + Shikimate in the cytoplasm. shikimate dehydrogenase (EC 1.1.1.25), no gene assigned.
- ATP + Shikimate => ADP + H + Shikimate 5 phosphate in the cytoplasm. Shikimate kinase (EC 2.7.1.71), encoded by (PF02_0059) and (PF02_0060) and (PF3D7_0206400) and (PFB0279w) and (PFB0280w).
- Phosphoenolpyruvate + Shikimate 5 phosphate <=> 5 O 1 Carboxyvinyl 3 phosphoshikimate + Phosphate in the cytoplasm. 3-phosphoshikimate 1-carboxyvinyltransferase (EC 2.5.1.19), encoded by PFB0280w.
- 5 O 1 Carboxyvinyl 3 phosphoshikimate => chorismate + Phosphate in the cytoplasm. chorismate synthase (EC 4.2.3.5), encoded by PFF1105c.
- chorismate + L_Glutamine => Anthranilate + L_Glutamate + H + Pyruvate in the cytoplasm. anthranilate synthase (EC 4.1.3.27), encoded by MAL13P1_319.

Genes: MAL13P1_319, PFF1105c, PFB0280w, PF02_0059, PF02_0060, PF3D7_0206400, PFB0279w